Kanamycin
Cavia, Comparative Toxicogenomics Database, MeSH D007612

Interactions in context:
- [Kanamycin co-treated with Ethacrynic Acid] results in decreased expression of PVALB protein (PMID 18220258)
